ITGA6: pathway-derived functional interactions
Reactome functional interaction network. Organism: Homo sapiens.

ITGA6 acts on [activation, same complex, shared input] PIK3CA, PIK3R1.
ITGA6 acts on [activation] AKT1, HRAS, RPS6KB1.
ITGA6 acts on [catalysis, same complex] FYN.
ITGA6 is acted on by [activation, same reaction] EGF, EGFR.
ITGA6 is acted on by [activation] CASP7, PRKCA.
ITGA6 is acted on by [catalysis, same complex, shared input] PTK2, PTK2B.
ITGA6 is acted on by [expression control] SPI1.
ITGA6 is functionally linked, without direction, to [same complex, shared input] ACTB, ACTBL2, ACTG1, ACTN1, ACTN2, ACTN4, BSG, CAV1, CD151, CD9, COL10A1, COL11A1, COL11A2, COL12A1, COL13A1, COL14A1, COL15A1, COL16A1, COL17A1, COL1A1, COL1A2, COL20A1, COL27A1, COL2A1, COL3A1, COL4A1, COL4A2, COL4A3, COL4A4, COL4A5, COL4A6, COL5A1, COL5A2, COL5A3, COL6A1, COL6A2, COL6A3, COL8A1, COL8A2, COL9A1, COL9A2, COL9A3, DST, FLNA, FLNB, FN1, ITGB1, ITGB4, LAMA1, LAMA2, LAMA3, LAMA4, LAMA5, LAMB1, LAMB2, LAMB3, LAMB4, LAMC1, LAMC2, LAMC3, MDK, NTN4, PLEC, PMP22, SFN, SHC1, THBS1, THBS2, VCL, YWHAB, YWHAE, YWHAG, YWHAH, YWHAQ, YWHAZ.
ITGA6 is functionally linked, without direction, to [same complex] ITGB2, ITGB5, ITGB6, ITGB7, ITGB8, ITGBL1.
ITGA6 is functionally linked, without direction, to [same reaction] ERBB2, ERBB3.
ITGA6 is functionally linked, without direction, to [shared input] GRB2, LIMS1, MET, PARVA, PARVB.